Organism: Homo sapiens

Steps in order:

1. SUMO-p-N protein dimer binds genomic RNA
SARS-CoV-2 nucleocapsid protein (N) can undergo liquid-liquid phase separation (LLPS) with RNA. The mutual interactions between N dimers, and those between N dimers and viral RNA drive a polymerization process leading to compaction of long genomic RNA molecules which is key for viral packaging (Wang S et al. 2021; Cubuk J et al. 2021; Jack et al, 2021; Zhao et al, 2021). The LLPS is robust and binds the SARS-CoV-2 membrane protein (M) (Lu S et al, 2021). It also interacts with the stress granule protein G3BP1, and the TAK1 and IKK complexes, the key kinases of NF-κB signaling, to enhance NF-κB activation (Lu S et al, 2021; Wu Y et al, 2021).
Inputs: N dimer [endoplasmic reticulum-Golgi intermediate compartment membrane] + m7G(5')pppAm-capped, polyadenylated SARS-CoV-2 genomic RNA (plus strand) (MN908947.3) [cytosol]
Outputs: SUMO-p-N dimer:SARS-CoV-2 genomic RNA [endoplasmic reticulum-Golgi intermediate compartment membrane]
Where:
  N dimer = complex of 2 SUMO1-K62-ADPr-p-11S,2T-metR95,177-N {adenosine diphosphoribosyl (ADP-ribosyl) modified residue, O-phospho-L-serine at 188, O-phospho-L-serine at 206, O-phospho-L-serine at 176, O-phospho-L-serine at 180, O-phospho-L-serine at 184, O-phospho-L-serine at 194, O-phospho-L-threonine at 198, O-phospho-L-serine at 202, O-phospho-L-serine at 201, O-phospho-L-threonine at 205, O-phospho-L-serine at 23, O-phospho-L-serine at 79, O-phospho-L-serine at 183, omega-N-methyl-L-arginine at 95, omega-N-methyl-L-arginine at 177, sumoylated lysine at 61}
  m7G(5')pppAm-capped, polyadenylated SARS-CoV-2 genomic RNA (plus strand) (MN908947.3): with 5'-end (N7-methyl 5'-triphospho-guanosine)-(2'-O-methyl-adenosine)(2−) residue at 1, Poly(A) at 29903
  SUMO-p-N dimer:SARS-CoV-2 genomic RNA = complex of N dimer, m7G(5')pppAm-capped, polyadenylated SARS-CoV-2 genomic RNA (plus strand) (MN908947.3)
Evidence (PubMed): 33594360, 15147189, 16228284, 16214138, 33479198, 18631359, 19052082, 23717688, 15849181, 34634033, 16103198, 33895773, 33782395, 17881296, 34239064, 17002283, 17379242, 15020242, 18561946, 24418573, 15094372
Follows, from another pathway: RTC completes synthesis of the minus strand genomic RNA complement; Polyadenylation of SARS-CoV-2 genomic RNA (plus strand); Nucleoprotein translocates to the ERGIC outer membrane
Next: step 2

2. Encapsidation of SARS coronavirus genomic RNA
This COVID-19 event has been created by a combination of computational inference (see https://reactome.org/documentation/inferred-events) from SARS-CoV-1 data and manual curation, as described in the summation for the overall SARS-CoV-2 infection pathway.
Based on studies in other coronaviruses, the final SARS-COV-2 ribonucleoprotein complex is predicted to be a hollow helical structure with an approximate diameter of 9-16nm, with the C-terminal domain of N protein forming the inner core and the N-terminal domain forming the outer surface (Neuman et al, 2006; Chen et al, 2007). Oliomerization of the N protein capsid coat is likely nucleated through both protein-RNA and protein-protein interactions by the first few N-protein dimers on the genomic RNA (Saikatendu et al, 2007; Chang et al, 2013; reviewed in Chang et al, 2014). Each N dimer may make contact with up to 7 bases of the RNA (reviewed in Chang et al, 2014).
Inputs: 149 N dimer + SUMO-p-N dimer:SARS-CoV-2 genomic RNA
Outputs: encapsidated SARS-CoV-2 genomic RNA
Compartment: endoplasmic reticulum-Golgi intermediate compartment membrane
Where:
  encapsidated SARS-CoV-2 genomic RNA = complex of 150 N dimer, m7G(5')pppAm-capped, polyadenylated SARS-CoV-2 genomic RNA (plus strand) (MN908947.3)
Evidence (PubMed): 17379242, 17229691, 16873249, 23717688, 24418573
Follows, from another pathway: Nucleoprotein translocates to the ERGIC outer membrane
Next: step 4

3. M protein oligomerization
This COVID-19 event has been created by a combination of computational inference (see https://reactome.org/documentation/inferred-events) from SARS-CoV-1 data and manual curation, as described in the summation for the overall SARS-CoV-2 infection pathway.
Despite its importance, expression of M alone is not sufficient to drive formation of a mature virus (reviewed in Masters, 2006). Protein-protein interactions between M and S, N and E, among other components, are required for assembly of a mature virus and for membrane curvature. Many studies have examined the minimal system required for release of viral like particles (VLPs) with sometimes contradictory results, but interactions between M, N and E are sufficient to promote release of significant numbers of VLPs (Ho et al, 2004; Huang et al, 2004; Mortola and Roy, 2004; Hsieh et al, 2005; Siu et al, 2008; Hatakeyama et al, 2008; Tseng et al, 2013; reviewed in Masters, 2006)
Inputs: 600 N-glycan M {N-glycosylated residue at 5} + 600 M(1-221)
Outputs: M lattice
Compartment: endoplasmic reticulum-Golgi intermediate compartment membrane
Where:
  M lattice = complex of 600 N-glycan M {N-glycosylated residue at 5}, 600 M(1-221)
Evidence (PubMed): 16254320, 7721788, 15507643, 16442106, 10799570, 15474033, 9658133, 19534833, 18753196, 15147946, 20154085, 16877062, 18703211, 23700447
Follows, from another pathway: Protein M localizes to the Golgi membrane; Glycosylated M localizes to the Golgi membrane
Next: step 4

4. E and N are recruited to the M lattice
This COVID-19 event has been created by a combination of computational inference (see https://reactome.org/documentation/inferred-events) from SARS-CoV-1 data and manual curation, as described in the summation for the overall SARS-CoV-2 infection pathway.
The ribonucleoprotein complex is recruited to the assembling virion through interactions with the M C-terminal tail, and appears to be independent of viral RNA (Hsieh et al, 2008; Hatakeyama et al, 2008; He et al, 2004; Luo et al, 2006; reviewed in Ujike and Taguchi, 2015). How much of this is fully conserved in SARS-COV-2 remains to be experimentally verified.
Inputs: 3 Ub-3xPalmC-E pentamer [Golgi membrane] + M lattice [endoplasmic reticulum-Golgi intermediate compartment membrane] + encapsidated SARS-CoV-2 genomic RNA [endoplasmic reticulum-Golgi intermediate compartment membrane]
Outputs: M lattice:E protein:encapsidated SARS-CoV-2 genomic RNA [endoplasmic reticulum-Golgi intermediate compartment membrane]
Where:
  Ub-3xPalmC-E pentamer = complex of 5 Ub-3xPalmC-E
  Ub-3xPalmC-E: with palmitoylated-L-cysteine at 40, palmitoylated-L-cysteine at 43, palmitoylated-L-cysteine at 44, ubiquitinylated lysine at 63
  M lattice:E protein:encapsidated SARS-CoV-2 genomic RNA = complex of M lattice:E protein, encapsidated SARS-CoV-2 genomic RNA
  M lattice:E protein = complex of 3 Ub-3xPalmC-E pentamer, M lattice
Evidence (PubMed): 16254320, 15351485, 15507643, 16507314, 16343974, 17530462, 15474033, 31133031, 18753196, 15147946, 16684538, 25855243, 16877062, 18703211, 18792806, 31226023, 19322648, 15713601
Follows, from another pathway: E pentamer is transported to the Golgi
Next: step 5

5. Recruitment of Spike trimer to assembling virion
This COVID-19 event has been created by a combination of computational inference (see https://reactome.org/documentation/inferred-events) from SARS-CoV-1 data and manual curation, as described in the summation for the overall SARS-CoV-2 infection pathway.
Based on studies in other coronaviruses, SARS-COV-2 S trimers are presumed to be recruited to the assembling virion through interaction with M protein (reviewed in Ujike and Taguchi, 2015). Multiple regions of M contribute to the recruitment of S, with a single tyrosine residue in the C-terminal domain of M playing a critical role (McBride et al, 2010a; Hsieh et al, 2008). Interaction with M is aided by a dibasic motif in the C-terminus of S, which promotes retrieval of the spike protein from the cell surface by binding the COPI coat (McBride et al, 2007; Ujike et al, 2016). Palmitoylation of the C-terminus of S appears dispensible for the interaction with M in SARS-COV-1, unlike the case in other coronaviruses; whether this is also true for SARS-COV-2 remains to be determined (Ujike et al, 2012; McBride 2010b; reviewed in Ujike and Taguchi, 2015). Size estimates and modelling suggest the mature virion has approximately 300 S trimers (Neuman et al, 2006; reviewed in Chang et al, 2014).
Inputs: M lattice:E protein:encapsidated SARS-CoV-2 genomic RNA + 75 fully glycosylated Spike trimer
Outputs: S3:M:E:encapsidated SARS-CoV-2 genomic RNA:O-glycosyl 3a tetramer
Compartment: endoplasmic reticulum-Golgi intermediate compartment membrane
Where:
  fully glycosylated Spike trimer = complex of 3 fully glycosylated Spike
  fully glycosylated Spike: with N4-(N-acetylamino)glucosyl-L-asparagine at 1074, N4-(N-acetylamino)glucosyl-L-asparagine at 122, N4-(N-acetylamino)glucosyl-L-asparagine at 603, N4-(N-acetylamino)glucosyl-L-asparagine at 61, N4-(N-acetylamino)glucosyl-L-asparagine at 709, N4-(N-acetylamino)glucosyl-L-asparagine at 717, N4-(N-acetylamino)glucosyl-L-asparagine at 801, N4-(N-acetylamino)glucosyl-L-asparagine at 234, palmitoylated-L-cysteine, N4-(N-acetylamino)glucosyl-L-asparagine at 1098, N4-(N-acetylamino)glucosyl-L-asparagine at 1134, N4-(N-acetylamino)glucosyl-L-asparagine at 1173, N4-(N-acetylamino)glucosyl-L-asparagine at 149, N4-(N-acetylamino)glucosyl-L-asparagine at 165, N4-(N-acetylamino)glucosyl-L-asparagine at 17, N4-(N-acetylamino)glucosyl-L-asparagine at 282, N4-(N-acetylamino)glucosyl-L-asparagine at 331, N4-(N-acetylamino)glucosyl-L-asparagine at 343, N4-(N-acetylamino)glucosyl-L-asparagine at 616, N4-(N-acetylamino)glucosyl-L-asparagine at 657, N4-(N-acetylamino)glucosyl-L-asparagine at 74, N4-(N-acetylamino)glucosyl-L-asparagine at 1158, N4-(N-acetylamino)glucosyl-L-asparagine at 1194
  S3:M:E:encapsidated SARS-CoV-2 genomic RNA:O-glycosyl 3a tetramer = complex of S3:M lattice:E protein, encapsidated SARS-CoV-2 genomic RNA
  S3:M lattice:E protein = complex of 3 Ub-3xPalmC-E pentamer, M lattice, 75 fully glycosylated Spike trimer
Evidence (PubMed): 22238235, 20580052, 17166901, 25855243, 27145752, 20007283, 16873249, 18792806, 24418573
Follows, from another pathway: Spike trimer moves into the ERGIC membrane
Next: step 6

6. Accessory proteins are recruited to the maturing virion
This COVID-19 event has been created by a combination of computational inference (see https://reactome.org/documentation/inferred-events) from SARS-CoV-1 data and manual curation, as described in the summation for the overall SARS-CoV-2 infection pathway.
In addition to the main structural proteins and the nucleocapsid, the mature virion may also contain low proportions of accessory proteins, including protein 3a and 7a (reviewed in McBride and Fielding, 2012). Protein 3a has been shown to interact with E, M, S and protein 7a and is estimated to be present in the virion at 2/3 the molar ratio of E protein (Ito et al, 2005; Shen et al, 2005; Tan et al, 2004). Although 3a tetramers are predicted to act as ion channels in the host plasma membrane, increasing cell permeability, the role of 3a in the mature virion is not clear (Lu et al, 2006; reviewed in McBride and Fielding, 2012). Protein 7a is type 1 transmembrane protein that interacts with M, E, S and protein 3a and may be incorporated into the mature virion. What functional role protein 7a may play in the assembled virion is unclear (Huang et al, 2006; Fielding et al, 2004; Tan et al, 2004).
Inputs: O-glycosyl 3a tetramer + 7a + S3:M:E:encapsidated SARS-CoV-2 genomic RNA:O-glycosyl 3a tetramer
Outputs: S3:M:E:encapsidated SARS-CoV-2 genomic RNA:7a:O-glycosyl 3a tetramer
Compartment: endoplasmic reticulum-Golgi intermediate compartment membrane
Where:
  O-glycosyl 3a tetramer = complex of 4 O-glycosyl 3a
  O-glycosyl 3a: with O-glycosyl-L-threonine
  S3:M:E:encapsidated SARS-CoV-2 genomic RNA:7a:O-glycosyl 3a tetramer = complex of S3:M lattice:E protein, 7a:O-glycosyl 3a tetramer, encapsidated SARS-CoV-2 genomic RNA
  7a:O-glycosyl 3a tetramer = complex of O-glycosyl 3a tetramer, 7a
Evidence (PubMed): 16840309, 23202509, 15194747, 15807784, 15781262, 16894145
Follows, from another pathway: Protein 3a forms a homotetramer; 7a localizes to the ERGIC membrane
Next: step 7

7. SARS virus buds into ERGIC lumen
This COVID-19 event has been created by a combination of computational inference (see https://reactome.org/documentation/inferred-events) from SARS-CoV-1 data and manual curation, as described in the summation for the overall SARS-CoV-2 infection pathway.
Interaction of the ribonucleocapsid and the structural proteins of SARS-COV-2 in the ERGIC membrane is presumed to promote the formation of virions by budding into to the ERGIC lumen, as is the case for other coronaviruses (reviewed in Masters, 2006). Coronavirus membrane curvature is driven by M lattice formation, interaction with the nucleocapsid and by E protein (de Haan et al, 1998; de Haan et al, 2000; Hsieh et al, 2005; Hsieh et al, 2008; reviewed in Masters, 2006; Ujike and Taguchi, 2015; Schoeman and Fielding 2019).
Inputs: S3:M:E:encapsidated SARS-CoV-2 genomic RNA:7a:O-glycosyl 3a tetramer [endoplasmic reticulum-Golgi intermediate compartment membrane]
Outputs: S3:M:E:encapsidated SARS-CoV-2 genomic RNA: 7a:O-glycosyl 3a tetramer [exocytic vesicle]
Where:
  S3:M:E:encapsidated SARS-CoV-2 genomic RNA: 7a:O-glycosyl 3a tetramer = complex of S3:M lattice:E protein, 7a:O-glycosyl 3a tetramer, encapsidated SARS-CoV-2 genomic RNA
Evidence (PubMed): 16254320, 9658133, 31133031, 25855243, 16877062, 18792806, 10799570
Next: step 8

8. Viral release
This COVID-19 event has been created by a combination of computational inference (see https://reactome.org/documentation/inferred-events) from SARS-CoV-1 data and manual curation, as described in the summation for the overall SARS-CoV-2 infection pathway.
Similar to other coronaviruses, SARS-CoV-2 virions are released from the host cell by exocytosis in smooth-walled vesicles (reviewed in Ujike and Taguchi, 2015; Masters, 2006; Fung and Liu, 2019). The nature and details of this export remain to be elucidated.
Inputs: S3:M:E:encapsidated SARS-CoV-2 genomic RNA: 7a:O-glycosyl 3a tetramer [exocytic vesicle]
Outputs: S3:M:E:encapsidated SARS-CoV-2 genomic RNA: 7a:O-glycosyl 3a tetramer [extracellular region]
Evidence (PubMed): 25855243, 16877062, 31226023

Genes (0): 
Severe acute respiratory syndrome coronavirus 2 genes: 3a, 7a, E, M, MN908947.3, N, S

Name of the pathway: Virion Assembly and Release
Reactome R-HSA-9694322

Part of: Late SARS-CoV-2 Infection Events

This COVID-19 pathway has been created by a combination of computational inference from SARS-CoV-1 data (https://reactome.org/documentation/inferred-events) and manual curation, as described in the summation for the overall SARS-CoV-2 infection pathway.
The structures of complete SARS-CoV-2 virions, as well as their assembly stages, have been elucidated in great detail by cryo-electron microscopy methods. In particular, the Spike trimer is localized to ERGIC or Golgi compartments upon coexpression of E or M, which prevents syncytia formation (Boson et al, 2020). It is then transported via small transport vesicles to assembly sites (Klein et al, 2020; Mendonça et al, 2021; reviewed by Hardenbrook and Zhang, 2021).
Based on work done in related coronaviruses, viral assembly is expected to occur at the ERGIC membrane (reviewed in Masters, 2006; Fehr and Perlman, 2015; Fung and Liu, 2019). Membrane protein components of the virus concentrate at the ERGIC membrane but are also found throughout the secretory system including at the plasma membrane. Accumulation at the site of viral assembly has been shown to depend on interaction between retrieval signals in the cytoplasmic tails of viral proteins and host factors such as the COPI coat, and likely involves repeated rounds of anterograde and retrograde traffic (McBride et al, 2007; Ujike et al, 2016; Tan et al, 2004; Tan et al, 2005; reviewed in McBride and Fielding, 2012; Chang et al, 2014).
Viral assembly is initiated by homotypic interactions of M protein (Tseng et al, 2010; Siu et al, 2008). This forms an M-lattice that contributes to the induction of membrane curvature and additionally acts as a scaffold for the recruitment of the other structural components of the virus (Voss et al, 2009). M protein makes interactions with each of the main components of the mature virus, including E, S and N (He et al, 2004; Luo et al, 2006; Siu et al, 2008; reviewed in Masters, 2006). Electron micrographic studies suggest the final size of the mature virus is ~100 nm. The ribonuclear particle is predominantly helical and is packaged with an outer diamter of ~ 16 nm (Neuman et al, 2006; Neuman et al, 2011; reviewed in Chang et al, 2014). These physical constraints suggest a final stoichiometry in the mature virion of 75 S trimers:1200 M proteins:300 N:1 RNA genome (Neuman et al, 2011; reviewed in Chang et al, 2014). Minor amounts of other viral proteins, including proteins E, 3a and 7a may also be components of the mature virus, although their functions are not well established (reviewed in Schoeman and Fielding, 2019; Liu et al, 2014).
Evidence (PubMed): 23202509, 15351485, 25720466, 16343974, 24995382, 33229438, 15703085, 31133031, 15194747, 18753196, 19534833, 17166901, 33208793, 16877062, 27145752, 20154085, 16873249, 31226023, 34915287, 34330917, 24418573